AMP biosynthesis via de novo pathway in Streptococcus pyogenes serotype M12 (strain MGAS9429)

Class: Purine metabolism

Sub-pathway: AMP from IMP
Step 1 of 2: Adenylosuccinate synthetase, gene purA (MGAS9429_Spy0138), UniProt Q1JNS3, EC 6.3.4.4
  IMP + L-aspartate + GTP = N(6)-(1,2-dicarboxyethyl)-AMP + GDP + phosphate + 2 H(+) [RHEA:15753]
  Cofactors: Mg(2+)
  Location: Cytoplasm
  Function: Plays an important role in the de novo pathway of purine nucleotide biosynthesis. Catalyzes the first committed step in the biosynthesis of AMP from IMP.
  Evidence for the pathway: by sequence model
